HLA-C (major histocompatibility complex, class I, C)
Signalling relations curated in SPIKE. Organism: Homo sapiens.

- Interacts with: CALM1 (Y2H) [PMID 17145710]; CALR (IP) [PMID 16189514]; CTPS1 (Y2H) [PMID 17145710]; B2M (IP) [PMID 10429675, 16189514]; IMPDH2 (Y2H) [PMID 17145710]; MAPRE1 (Y2H) [PMID 17145710]; ACAT1 (Y2H) [PMID 17145710]; PIN1 (Y2H) [PMID 17145710]; KIR2DL3 (IP) [PMID 16189514]; GANAB (Y2H) [PMID 17145710]; NUDC (Y2H) [PMID 17145710]; PRMT1 (Y2H) [PMID 17145710]; NUDT21 (Y2H) [PMID 17145710]; PSMA2 (Y2H) [PMID 17145710]; PSMB4 (Y2H) [PMID 17145710]; PSMA6 (Y2H) [PMID 17145710]; LILRB1 (IP) [PMID 16189514]; EIF3L (Y2H) [PMID 17145710]; EIF3F (Y2H) [PMID 17145710]; CBR1 (Y2H) [PMID 17145710]; MCM3 (Y2H) [PMID 17145710]; GMPS (Y2H) [PMID 17145710]; LTA4H (Y2H) [PMID 17145710]; PSME3 (Y2H) [PMID 17145710]; TRIM28 (Y2H) [PMID 17145710]
- Interacts with: RHPN2 (Y2H) [PMID 17145710]; PSMD6 (Y2H) [PMID 17145710]; HLA-A (Y2H) [PMID 17145710]; HLA-B (Y2H) [PMID 17145710]; GSTM3 (Y2H) [PMID 17145710]; CLTC (Y2H) [PMID 17145710]; PCBP1 (Y2H) [PMID 17145710]; PCNA (Y2H) [PMID 17145710]; TUFM (Y2H) [PMID 17145710]; TBCA (Y2H) [PMID 17145710]; TAP2 (IP) [PMID 16189514]; MSN (Y2H) [PMID 17145710]; SARS1 (Y2H) [PMID 17145710]; UGGT1 (Y2H) [PMID 17145710]